microRNA: mmu-miR-770-5p
Species: Mus musculus
Database: miRTarBase
Content: experimentally tested microRNA to target interactions; genes are those of the organism named

Repressed targets with strong evidence (1):
- Snhg16 (small nucleolar RNA host gene 16): Luciferase reporter assay, qRT-PCR; PMID 32855691

Weak evidence from HITS-CLIP, PMID 19536157 (1):
- Tmem178b (transmembrane protein 178B)

Weak evidence from HITS-CLIP, PMID 21258322 (7):
Tmlhe, Cisd2, Lsm6, Ttc38, Zfp970, Pigt, Rmp64

Weak evidence from HITS-CLIP, PMID 23142080 (1):
- Chm (CHM Rab escort protein)
